MNXR153284: Cycloartenol 24-C-methyltransferase

Reaction: S-adenosyl-L-homocysteine + 24-Methylenecycloartanol = S-adenosyl-L-methionine + cycloartenol
Not balanced or not checked.
Compounds:
- S-adenosyl-L-homocysteine (MNXM1102167; chebi:57856), C14H20N6O5S, charge 0, SMILES NC1=NC=NC2=C1N=CN2[C@@H]1O[C@H](CSCC[C@H]([NH3+])C(=O)[O-])[C@@H](O)[C@H]1O
- 24-Methylenecycloartanol (MNXM737017; biggM:menecyart)
- S-adenosyl-L-methionine (MNXM1363767; chebi:59789), C15H23N6O5S, charge 1, SMILES C[S+](CC[C@H]([NH3+])C(=O)[O-])C[C@H]1O[C@@H](N2C=NC3=C2N=CN=C3N)[C@H](O)[C@@H]1O
- cycloartenol (MNXM1364405; chebi:17030), C30H50O, charge 0, SMILES CC(C)=CCC[C@@H](C)[C@H]1CC[C@@]2(C)[C@@H]3CC[C@H]4C(C)(C)[C@@H](O)CC[C@@]45C[C@@]35CC[C@]12C
EC numbers: 2.1.1.142 (cycloartenol 24-C-methyltransferase); 2.1.1.41 (sterol 24-C-methyltransferase)

The same reaction in each source database:
- BiGG CYARTMT (Cycloartenol 24-C-methyltransferase): S-Adenosyl-L-homocysteine + H+ + 24-Methylenecycloartanol = S-Adenosyl-L-methionine + Cycloartenol
